PRP4K
Organism: Homo sapiens

Complexes listed under this subunit:
- PRP4K x2 [PDB; PDB:4iir, PDB:4ijp, PDB:6pjj, PDB:4ifc, PDB:4ian]